an N,N-dimethylornithine lipid (cpd37882) in ModelSEED biochemistry

formula C12H20N2O5R2, charge 0; SMILES *CC(=O)O[C@H](*)CC(=O)N[C@@H](CCC[NH+](C)C)C(=O)[O-]

ChEBI 138480

Formed in:
- S-Adenosyl-L-methionine + an N-methylornithine lipid <=> S-Adenosyl-homocysteine + H+ + an N,N-dimethylornithine lipid (rxn53811)
Consumed in:
- S-Adenosyl-L-methionine + an N,N-dimethylornithine lipid <=> S-Adenosyl-homocysteine + H+ + an N,N,N-trimethylornithine lipid (rxn53812)